Dachshund homolog 1 (gene DACH1, UniProt Q9UI36, HMDBP14538); also called Dach1

Organism: Homo sapiens
Specific function: Transcription factor that is involved in regulation of organogenesis. Seems to be a regulator of SIX1, SIX6 and probably SIX5. Corepression of precursor cell proliferation in myoblasts by SIX1 is switched to coactivation through recruitment of EYA3 to the SIX1-DACH1 complex. Transcriptional activation seems also to involve association of CREBBP. Seems to act as a corepressor of SIX6 in regulating proliferation by directly repressing cyclin-dependent kinase inhibitors, including the p27Kip1 promoter (By similarity). Inhibits TGF-beta signaling through interaction with SMAD4 and NCOR1. Binds to chromatin DNA via its DACHbox-N domain (By similarity).
Domains: Ski_Sno (PF02437)

Associated metabolites:
TGF-beta

Gene Ontology:
Biological process: negative regulation of cell migration; cell proliferation; negative regulation of transcription, DNA-dependent; negative regulation of transcription from RNA polymerase II promoter; negative regulation of fibroblast proliferation; respiratory gaseous exchange; regulation of transcription from RNA polymerase II promoter; negative regulation of cell proliferation involved in contact inhibition; negative regulation of transcription by competitive promoter binding; negative regulation of DNA biosynthetic process; development of primary female sexual characteristics; regulation of nuclear cell cycle DNA replication; suckling behavior
Cellular component: cytoplasm; nucleus; transcription factor complex
Molecular function: RNA polymerase II core promoter proximal region sequence-specific DNA binding; DNA-binding transcription factor activity, RNA polymerase II-specific; DNA-binding transcription repressor activity, RNA polymerase II-specific; RNA polymerase II transcription regulatory region sequence-specific DNA binding

References:
PMID 15489334, PMID 15057823, PMID 14525983, PMID 10502110, PMID 9651501, PMID 11543628, PMID 12057194